teichuronic acid biosynthesis (B. subtilis 168)

Organisms with evidence: Bacillus subtilis subsp. subtilis str. 168, Mycobacterium tuberculosis H37Rv, Pseudomonas aeruginosa, Streptomyces chartreusis, Homo sapiens, Giardia duodenalis, Plesiomonas shigelloides, Streptococcus pneumoniae, Haloferax volcanii, Nicotiana tabacum, Escherichia coli str. K-12 substr. MG1655, Mus musculus, Aeromonas hydrophila
Source: MetaCyc
The source copy stores no step order; order and directions below are inferred from shared metabolites.

Reaction steps:
1. UDP-N-acetyl-α-D-glucosamine <=> UDP-N-acetyl-α-D-galactosamine (EC 5.1.3.7; UDP-N-ACETYLGLUCOSAMINE-4-EPIMERASE-RXN)
   enzyme: UDP-N-acetyl-glucosamine 4-epimerase [Bacillus subtilis], encoded by galE (BSU38860)
   enzyme: UDP-N-acetylgalactosamine 4-epimerase [Mycobacterium tuberculosis], encoded by galE1 (Rv3634c); located in cytosol, inner membrane (sensu Actinobacteria)
   enzyme: UDP-N-acetylglucosamine C4-epimerase [Pseudomonas aeruginosa], encoded by wbpP (Q9RHD6); cofactors: NAD+
   enzyme: UDP-N-acetylglucosamine 4-epimerase [Streptomyces chartreusis], encoded by tunF (E5KJ99); cofactors: NAD+
   enzyme: UDP-N-acetylglucosamine 4-epimerase [Homo sapiens], encoded by GALE (Q14376); cofactors: NAD+
   enzyme: UDP-N-acetylglucosamine 4'-epimerase [Giardia intestinalis], encoded by UAE (Q868I5); located in cytosol
   enzyme: UDP-N-acetylglucosamine C4-epimerase [Plesiomonas shigelloides], encoded by wbgU (Q7BJX9); cofactors: NAD+
2. UDP-N-acetyl-α-D-galactosamine + N-acetyl-α-D-galactosaminyldiphospho-ditrans,octacis-undecaprenol => N-acetyl-α-D-galactosaminyl-(1→6)-N-acetyl-α-D-galactosaminyl-diphospho-ditrans,octacis-undecaprenol + UDP + H+ (EC 2.4.1.-; RXN-18065)
   enzyme: UDP-GalNAc:α-D-GalNAc-diphosphoundecaprenol α-1,6-N-acetylgalactosaminyltransferase [Bacillus subtilis], encoded by tuaG (BSU35550)
   follows step 9
3. UDP-α-D-glucose + H2O + 2 NAD+ => UDP-α-D-glucuronate + 2 NADH + 3 H+ (EC 1.1.1.22; UGD-RXN)
   enzyme: UDP-glucose dehydrogenase, gene not recorded
   enzyme: UDP-glucose 6-dehydrogenase [Bacillus subtilis], encoded by tuaD (BSU35580); located in cytosol
   enzyme: UDP-glucose 6-dehydrogenase [Streptococcus pneumoniae], encoded by ugd (Q57346)
   enzyme: UDP-glucose dehydrogenase, gene not recorded; inhibited by UDP-α-D-xylose (competitive), NADH (competitive), p-chloromercuribenzoate, UDP-α-D-glucuronate (competitive)
   enzyme: UDP-glucose 6-dehydrogenase [Haloferax volcanii], encoded by aglM (HVO_1531)
   enzyme: UDP-glucose dehydrogenase [Nicotiana tabacum], encoded by ADH2 (Q6IVK8)
   enzyme: UDP-glucose 6-dehydrogenase [Escherichia coli], encoded by ugd (b2028); activated by NADH; located in cytosol
   enzyme: UDP-glucose dehydrogenase [Mus musculus], encoded by Ugdh (O70475)
4. UDP-α-D-glucuronate + N-acetyl-α-D-galactosaminyl-(1→6)-N-acetyl-α-D-galactosaminyl-diphospho-ditrans,octacis-undecaprenol => UDP + β-D-glucuronosyl-(1→3)-N-acetyl-α-D-galactosaminyl-(1→6)-N-acetyl-α-D-galactosaminyl-diphospho-ditrans,octacis-undecaprenol + H+ (EC 2.4.1.-; RXN-18066)
   enzyme: UDP-GlcA:α-D-GalNAc-(1,6)-α-D-GalNAc-diphosphoundecaprenol β-1,3-glucuronosyltransferase [Bacillus subtilis], encoded by tuaC (BSU35590)
   follows step 2
5. UDP-α-D-glucuronate + β-D-glucuronosyl-(1→3)-N-acetyl-α-D-galactosaminyl-(1→6)-N-acetyl-α-D-galactosaminyl-diphospho-ditrans,octacis-undecaprenol => UDP + β-D-glucuronosyl-(1→4)-β-D-glucuronosyl-(1→3)-N-acetyl-α-D-galactosaminyl-(1→6)-N-acetyl-α-D-galactosaminyl-diphospho-ditrans,octacis-undecaprenol + H+ (EC 2.4.1.-; RXN-18067)
   enzyme: UDP-GlcA:β-D-GlcA-(1,3)-α-D-GalNAc-(1,6)-α-D-GalNAc-diphosphoundecaprenol β-1,4-glucuronosyltransferase [Bacillus subtilis], encoded by tuaH (BSU35540)
   follows step 3
6. β-D-glucuronosyl-(1→4)-β-D-glucuronosyl-(1→3)-N-acetyl-α-D-galactosaminyl-(1→6)-N-acetyl-α-D-galactosaminyl-diphospho-ditrans,octacis-undecaprenol => β-D-glucuronosyl-(1→4)-β-D-glucuronosyl-(1→3)-N-acetyl-α-D-galactosaminyl-(1→6)-N-acetyl-α-D-galactosaminyl-diphospho-ditrans,octacis-undecaprenol [out] (TRANS-RXN-322)
   enzyme: teichuronic acid transporter, gene not recorded
7. 2 β-D-glucuronosyl-(1→4)-β-D-glucuronosyl-(1→3)-N-acetyl-α-D-galactosaminyl-(1→6)-N-acetyl-α-D-galactosaminyl-diphospho-ditrans,octacis-undecaprenol => a polyisoprenyl-wall teichuronic acid (B. subtilis 168) + di-trans,octa-cis-undecaprenyl diphosphate + H+ (EC 2.7.8.-; RXN-18063)
   enzyme: teichuronic acid polymerase [Bacillus subtilis], encoded by tuaE (BSU35570); located in plasma membrane (sensu Gram-positive Bacteria)
   follows step 5
8. a polyisoprenyl-wall teichuronic acid (B. subtilis 168) + ditrans,octacis-undecaprenyldiphospho-[(N-acetyl-β-D-glucosaminyl)-(1,4)-]-N-acetyl-α-D-muramoyl-L-alanyl-γ-D-glutamyl-meso-2,6-diaminopimeloyl-D-alanyl-D-alanine + H2O => a peptidoglycan-teichuronic acid complex (B. subtilis 168) + di-trans,octa-cis-undecaprenyl phosphate + di-trans,octa-cis-undecaprenyl diphosphate + 2 H+ (EC 2.7.8.M1; RXN-18064)
   enzyme: polyisoprenyl-teichuronic acid--peptidoglycan teichuronic acid transferase [Bacillus subtilis], encoded by tagU (BSU35650), tagV (BSU35520), tagT (BSU35840); located in plasma membrane (sensu Gram-positive Bacteria)
9. UDP-N-acetyl-α-D-galactosamine + di-trans,octa-cis-undecaprenyl phosphate => UMP + N-acetyl-α-D-galactosaminyldiphospho-ditrans,octacis-undecaprenol (EC 2.7.8.40; RXN-14571)
   enzyme: UDP-N-acetylgalactosamine-undecaprenyl-phosphate N-acetylgalactosaminephosphotransferase [Aeromonas hydrophila], encoded by wecP (B3FN88)
   enzyme: undecaprenyl-phosphate N-acetylgalactosaminyl 1-phosphate transferase [Bacillus subtilis], encoded by tuaA (BSU35610)
   follows step 1

Genes (21): galE, galE1, wbpP, tunF, GALE, UAE, wbgU, tuaG, tuaD, ugd, aglM, ADH2, Ugdh, tuaC, tuaH, tuaE, tagU, tagV, tagT, wecP, tuaA

Identifier: PWY-7820
Pathway class: Cell Wall Biosynthesis
Expected taxonomic range: Bacillota
